MNXR206007: reaction in the MetaNetX namespace

Reaction: UDP + Losartan-M4 (glucuronide derivative) = UDP-alpha-D-glucuronate + EXP 3174 + 2 H(+)
Mass and charge balanced.
Compounds:
- UDP (MNXM1102128; chebi:58223), C9H11N2O12P2, charge -3, SMILES O=C1C=CN([C@@H]2O[C@H](COP(=O)([O-])OP(=O)([O-])[O-])[C@@H](O)[C@H]2O)C(=O)N1
- Losartan-M4 (glucuronide derivative) (MNXM744777; biggM:lstnm4), C28H29ClN6O8, charge 0, SMILES CCCCC1=NC(Cl)=C(C(=O)O)N1CC1=CC=C(C2=CC=CC=C2C2=NN(C3OC(C(=O)O)C(O)C(O)C3O)N=N2)C=C1
- UDP-alpha-D-glucuronate (MNXM1104890; chebi:58052), C15H19N2O18P2, charge -3, SMILES O=C1C=CN([C@@H]2O[C@H](COP(=O)([O-])OP(=O)([O-])O[C@H]3O[C@H](C(=O)[O-])[C@@H](O)[C@H](O)[C@H]3O)[C@@H](O)[C@H]2O)C(=O)N1
- EXP 3174 (MNXM1108320; seedM:cpd11224), C22H19ClN6O2, charge -2, SMILES CCCCC1=NC(Cl)=C(C(=O)[O-])N1CC1=CC=C(C2=CC=CC=C2C2=NN=N[N-]2)C=C1
- H(+) (MNXM1; mnx:PROTON), H, charge 1, SMILES [H+]

The same reaction in each source database:
- VMH LSTNM4hr: UDP-D-glucuronate + Losartan-E3174/ losartan-M6 => UDP + Losartan-M4 (glucuronide derivative)
